Reaction: N-Formiminoglycine <=> Imidazolone + H2O
KEGG reaction R04026

Equation
N-Formiminoglycine <=> Imidazolone + H2O

Compounds
* H2O (C00001, H2O)
* N-Formiminoglycine (C02718, C3H6N2O2)
* Imidazolone (C06195, C3H4N2O)

Substrate-product pairs
* N-Formiminoglycine / Imidazolone (RC01051)

Pathways
* Purine metabolism (map00230)
* Metabolic pathways (map01100)

Enzymes
* (EC 3.5.2.-)

Cross-references
* RHEA: 24938
